# ATP6V0E2
Organism: Homo sapiens
Identifier: Q8NHE4
Protein name: V-type proton ATPase subunit e 2

Regulation collected from pathway and interaction resources:
- HDAC3 (Histone deacetylase 3) represses transcription of ATP6V0E2 [SIGNOR; PMID 30375985]

Intercellular roles and location: intracellular, receptor, transmembrane